TGFB signaling pathway is involved in the pathogenesis of OA
Platelet-rich plasma in cartilage repair: biological mechanisms and clinical perspectives. Mingzhu Li, et al. Front Sports Act Living. 2026 Apr 29;8(NA). PMC13167981, F5

The TGFβ signaling pathway is involved in the pathogenesis of OA. Both the TGFβ/Smad2/3 and BMP/Smad1/5/8 signaling impairments contribute to the progression of OA by mediating matrix production and cartilage formation

Candidate Homo sapiens genes, from OCR of the figure and alias matching: TGFBR2, SMAD2, SMAD3, SMAD4, SMAD1, SMAD5
